CREBBP-SMAD2 heterohexamer
Homo sapiens, CORUM

The results suggest that Ski negatively regulates TGF-beta signaling by replacing CBP in R-Smad complexes.

Synonyms: CREBBP-SMAD2 hexameric complex
Functions: regulation of DNA-templated transcription; transforming growth factor beta receptor signaling pathway; regulation of RNA biosynthetic process
Cell line: in vitro
Purification: isothermal titration calorimetry; molecular sieving
Reference: PMID 17283070

Subunits (2):
- CREBBP (CREB binding lysine acetyltransferase): CREB-binding protein; 3 copies
- SMAD2 (SMAD family member 2): Mothers against decapentaplegic homolog 2; 3 copies
